Organism: Homo sapiens
Source: PhosphoSitePlus kinase-substrate dataset
Notation: residue and position, then seven residues on each side, with modifiable residues in lower case

Substrates (4):
- CCNY (cyclin Y): S73 stIFLsksQtDVREK (in vivo and in vitro); S71 RAstIFLsksQtDVR (in vivo and in vitro); S83 DVREKRKsLFINHHP (in vitro); S295 sFPLEPLsRERAHkL (in vitro); S288 LAEANNLsFPLEPLs (in vitro); T67 SDHPRAstIFLsksQ (in vitro)
- LRP6 (LDL receptor related protein 6): S1490 AILNPPPsPAtERsH (in vivo)
- PPP1R2 (protein phosphatase 1 regulatory inhibitor subunit 2): S87 GDDEDACsDtEAtEA in IPP-2 (in vitro)
- TAGLN2 (transgelin 2): S83 PVkkIQAstMAFkQM in CH (in vivo); S163 kENPRNFsDNQLQEG (in vivo)

Kinase: CDK14 (cyclin dependent kinase 14)
